Organism: Saccharomyces cerevisiae S288C
EC: 3.5.1.41
Location: Cytoplasmic
General function: Involved in catalytic activity
Specific function: Hydrolyzes the N-acetamido groups of N-acetyl-D- glucosamine residues in chitin

Pathways:
Amino sugar and nucleotide sugar metabolism (PW002413); Amino sugar and nucleotide sugar metabolism (ec00520)

Metabolites:
Acetic acid; hydron; water

Gene Ontology:
Function: hydrolase activity; hydrolase activity, acting on carbon-nitrogen (but not peptide) bonds; catalytic activity
Process: primary metabolic process; carbohydrate metabolic process; metabolic process

References:
PMID 9169871, PMID 17322287, PMID 9133736

Protein: Chitin deacetylase 2 (CDA2, YLR308W, UniProt Q06703)